Scheme for poly P role in the mTOR signaling pathway
Inorganic polyphosphate stimulates mammalian TOR, a kinase involved in the proliferation of mammary cancer cells. Lihong Wang, et al. Proc Natl Acad Sci U S A. 2003 Sep 30;100(20):11249-11254. PMC208743, Fig. 1

Scheme for poly P role in the mTOR signaling pathway. Only the portions of the known pathways relevant to the results presented in this work are shown. Poly P is proposed to act as a cofactor in the insulin and amino acid activation of mTOR function. Other aspects are discussed in the text. See ref. for a recent review on TOR.

Candidate Homo sapiens genes, from OCR of the figure and alias matching: EIF4EBP1, MTOR
